Organism: Homo sapiens
Source: HGNC, mainclass

Members (11):
1. DYNC2H1, DYNC2I1, DYNC2I2, DYNC2LI1, DYNLL1, DYNLL2, DYNLRB1, DYNLRB2, DYNLT1, DYNLT2B, DYNLT3

Category: Dynein 2 complex subunits